Organism: Homo sapiens

Regulation collected from pathway and interaction resources:
1. GDF15 (Growth/differentiation factor 15) activates [this gene product] [CellTalkDB, Guide2Pharma, HINT, ICELLNET, connectomeDB2020, scConnect; PMID 28846098, 28953886, 31535977, 28846097, 28846099]

Intercellular roles and location: cell surface, extracellular, intracellular, ligand, plasma membrane, plasma membrane transmembrane, receptor, transmembrane, transmembrane predicted

Target: GFRAL
Identifier: Q6UXV0
Protein name: GDNF family receptor alpha-like